A KEGG ortholog group

## Reactions catalysed
* ATP <=> 3',5'-Cyclic AMP + Diphosphate (R00089)
* GTP <=> 3',5'-Cyclic GMP + Diphosphate (R00434)

## Pathways
* Purine metabolism (map00230)
* Metabolic pathways (map01100)
* Endocrine resistance (map01522)
* Rap1 signaling pathway (map04015)
* Calcium signaling pathway (map04020)
* cGMP-PKG signaling pathway (map04022)
* cAMP signaling pathway (map04024)
* Chemokine signaling pathway (map04062)
* Phospholipase D signaling pathway (map04072)
* Hormone signaling (map04081)
* Neuroactive ligand signaling (map04082)
* Oocyte meiosis (map04114)
* Longevity regulating pathway (map04211)
* Longevity regulating pathway - multiple species (map04213)
* Adrenergic signaling in cardiomyocytes (map04261)
* Vascular smooth muscle contraction (map04270)
* Apelin signaling pathway (map04371)
* Gap junction (map04540)
* Platelet activation (map04611)
* Circadian entrainment (map04713)
* Thermogenesis (map04714)
* Long-term potentiation (map04720)
* Retrograde endocannabinoid signaling (map04723)
* Glutamatergic synapse (map04724)
* Cholinergic synapse (map04725)
* GABAergic synapse (map04727)
* Taste transduction (map04742)
* Inflammatory mediator regulation of TRP channels (map04750)
* map04900 (map04900)
* Insulin secretion (map04911)
* GnRH signaling pathway (map04912)
* Ovarian steroidogenesis (map04913)
* Progesterone-mediated oocyte maturation (map04914)
* Estrogen signaling pathway (map04915)
* Melanogenesis (map04916)
* Thyroid hormone synthesis (map04918)
* Oxytocin signaling pathway (map04921)
* Regulation of lipolysis in adipocytes (map04923)
* Aldosterone synthesis and secretion (map04925)
* Relaxin signaling pathway (map04926)
* Cortisol synthesis and secretion (map04927)
* Parathyroid hormone synthesis, secretion and action (map04928)
* Cushing syndrome (map04934)
* Growth hormone synthesis, secretion and action (map04935)
* Salivary secretion (map04970)
* Gastric acid secretion (map04971)
* Pancreatic secretion (map04972)
* Bile secretion (map04976)
* Morphine addiction (map05032)
* Human cytomegalovirus infection (map05163)
* Human T-cell leukemia virus 1 infection (map05166)
* Pathways in cancer (map05200)
* Chemical carcinogenesis - receptor activation (map05207)
* Dilated cardiomyopathy (map05414)

## Functional classification
* Enzymes > 4. Lyases > 4.6  Phosphorus-oxygen lyases > 4.6.1  Phosphorus-oxygen lyases (only sub-subclass identified to date) > 4.6.1.1  adenylate cyclase

Name of this ortholog: adenylate cyclase 8
KEGG ortholog K08048
Symbol: ADCY8
EC: 4.6.1.1

## Genes in model organisms
* Homo sapiens (human): ADCY8
* Mus musculus (house mouse): Adcy8
* Drosophila melanogaster (fruit fly): Ac78C
* Rattus norvegicus (rat): Adcy8
* Danio rerio (zebrafish): adcy8, si:ch211-132f19.7, si:dkey-206f10.1

## Cross-references
* GO: 0008294

## References
* Defer N et al. Molecular cloning of the human type VIII adenylyl cyclase. FEBS Lett 351:109-13 (1994) PMID:8076676
* Roger B et al. Adenylyl cyclase 8 is central to glucagon-like peptide 1 signalling and effects of chronically elevated glucose in rat and human pancreatic beta cells. Diabetologia 54:390-402 (2011) doi:10.1007/s00125-010-1955-x
